MNXR120743: galactosylceramide sulfotransferase

Reaction: adenosine 3',5'-bisphosphate (MNXM1103458) + H(+) (MNXM1) + a seminolipid (MNXM728834) = 3'-phosphoadenylyl sulfate (MNXM1104555) + a 1-O-alkyl-2-O-acyl-3-O-beta-D-galactosyl-sn-glycerol (MNXM728790)
Mass and charge balanced.
Compounds:
- adenosine 3',5'-bisphosphate (MNXM1103458; chebi:58343), C10H11N5O10P2, charge -4, SMILES NC1=NC=NC2=C1N=CN2[C@@H]1O[C@H](COP(=O)([O-])[O-])[C@@H](OP(=O)([O-])[O-])[C@H]1O
- H(+) (MNXM1; mnx:PROTON), H, charge 1, SMILES [H+]
- a seminolipid (MNXM728834; metacycM:Seminolipids), C10H15O12S*2, charge -1, SMILES [*]OC[C@H](CO[C@@H]1O[C@H](CO)[C@H](O)[C@H](OS(=O)(=O)[O-])[C@H]1O)OC([*])=O
- 3'-phosphoadenylyl sulfate (MNXM1104555; chebi:58339), C10H11N5O13P2S, charge -4, SMILES NC1=NC=NC2=C1N=CN2[C@@H]1O[C@H](COP(=O)([O-])OS(=O)(=O)[O-])[C@@H](OP(=O)([O-])[O-])[C@H]1O
- a 1-O-alkyl-2-O-acyl-3-O-beta-D-galactosyl-sn-glycerol (MNXM728790; metacycM:1-Alkyl-2-acyl-3D-galactosyl-sn-glycerol), C10H16O9*2, charge 0, SMILES [*]OC[C@H](CO[C@@H]1O[C@H](CO)[C@H](O)[C@H](O)[C@H]1O)OC([*])=O
EC numbers: 2.8.2.11 (galactosylceramide sulfotransferase)

The same reaction in each source database:
- MetaCyc RXN-17203: 3'-phosphoadenylyl-sulfate + a 1-O-alkyl-2-O-acyl-3-O-beta-D-galactosyl-sn-glycerol => adenosine 3',5'-bisphosphate + a seminolipid + H+
